Organism: Herbaspirillum seropedicae (strain SmR1)

Sub-pathway: L-leucine from 3-methyl-2-oxobutanoate
Step 1 of 4: 2-isopropylmalate synthase, gene leuA (Hsero_0939), UniProt D8J0Q1, EC 2.3.3.13
  3-methyl-2-oxobutanoate + acetyl-CoA + H2O = (2S)-2-isopropylmalate + CoA + H(+) [RHEA:21524]
  Cofactors: Mg(2+)
  Location: Cytoplasm
  Function: Catalyzes the condensation of the acetyl group of acetyl-CoA with 3-methyl-2-oxobutanoate (2-ketoisovalerate) to form 3-carboxy-3-hydroxy-4-methylpentanoate (2-isopropylmalate).
  Evidence for the pathway: by sequence model

Pathway: L-leucine biosynthesis (amino-acid biosynthesis) in Herbaspirillum seropedicae (strain SmR1).
